Reaction: S-Adenosyl-L-methionine + cis-Aconitate <-> Unknown + S-Adenosyl-L-homocysteine (SABIO-RK)
MetaNetX Reaction: MNXR172905

Escherichia coli: trans-aconitate 2-methyltransferase (EC 2.1.1.144).
  cis-Aconitate + S-Adenosyl-L-methionine => S-Adenosyl-L-homocysteine + Unknown; rate law Michaelis-Menten; recombinant; pH 7, 37 °C; Km(cis-Aconitate) 0.036 ± 0.013 M, concentration(S-Adenosyl-L-methionine) 2e-06 M, concentration(cis-Aconitate) 0.0002 to 0.05 M, Vmax 3.5e-08 ± 1.667e-09 mol s^-1 g^-1, Vmax/Km(cis-Aconitate) 1e-06 l g^-1 s^-1
Saccharomyces cerevisiae: trans-aconitate 3-methyltransferase (EC 2.1.1.145).
  S-Adenosyl-L-methionine + cis-Aconitate => Unknown + S-Adenosyl-L-homocysteine; rate law Michaelis-Menten; recombinant; pH 7, 37 °C; Km(cis-Aconitate) 0.074 ± 0.022 M, concentration(S-Adenosyl-L-methionine) 2e-06 M, Vmax/Km(cis-Aconitate) 2.667e-06 l g^-1 s^-1, concentration(cis-Aconitate) 0.0002 to 0.05 M, Vmax 2.017e-07 ± 5.167e-08 mol s^-1 g^-1
Also curated for: Escherichia coli EC 2.1.1.144 trans-aconitate 2-methyltransferase (PMID 11695919); Saccharomyces cerevisiae EC 2.1.1.145 trans-aconitate 3-methyltransferase (PMID 11695919).